Reaction: Extracellular lipopolysaccharide group O:18 with a long O antigen polysaccharide + undecaprenyl diphosphate = Periplasmic O antigen group O:18 polysaccharide with a long chain length (25 repeat units) + Core oligosaccharide lipid A
Not balanced or not checked.
Compounds:
- Extracellular lipopolysaccharide group O:18 with a long O antigen polysaccharide (MNXM1092093; biggM:LPS18__L)
- undecaprenyl diphosphate (MNXM1364680; chebi:53042), C55H92O7P2, charge 0, SMILES CC(C)=CCCC(C)=CCCC(C)=CCCC(C)=CCCC(C)=CCCC(C)=CCCC(C)=CCCC(C)=CCCC(C)=CCCC(C)=CCCC(C)=CCOP(=O)(O)OP(=O)(O)O
- Periplasmic O antigen group O:18 polysaccharide with a long chain length (25 repeat units) (MNXM1092301; biggM:OA18__L)
- Core oligosaccharide lipid A (MNXM47647; biggM:colipa), C176H307N2O100P4, charge -7, SMILES CCCCCCCCCCCCCC(=O)OC(CCCCCCCCCCC)CC(=O)OC1C(NC(=O)CC(CCCCCCCCCCC)OC(=O)CCCCCCCCCCC)C(OCC2OC(OP(=O)([O-])O)C(NC(=O)CC(O)CCCCCCCCCCC)C(OC(=O)CC(O)CCCCCCCCCCC)C2O)OC(COC2(C(=O)[O-])CC(OC3(C(=O)[O-])CC(OC4(C(=O)[O-])CC(O)C(O)C(C(O)CO)O4)C(OC4OC(C)C(O)C(O)C4O)C(C(O)CO)O3)C(OC3OC(C(O)CO)C(OP(=O)([O-])O)C(OC4OC(C(O)COC5OC(C(O)CO)C(O)C(O)C5O)C(OP(=O)([O-])O)C(OC5OC(COC6OC(CO)C(O)C(O)C6O)C(O)C(OC6OC(CO)C(O)C(O)C6OC6OC(COC7OC(C(O)CO)C(O)C(O)C7O)C(O)C(O)C6O)C5O)C4O)C3O)C(C(O)CO)O2)C1OP(=O)([O-])O

The same reaction in each source database:
- BiGG: H+ + Undecaprenyl diphosphate + Extracellular lipopolysaccharide group O:18 with a long O antigen polysaccharide = Core oligosaccharide lipid A + Periplasmic O antigen group O:18 polysaccharide with a long chain length (25 repeat units)

Names: Long O-antigen consisting of 25 repeat units group O:18 to lipopolysaccharide ligase

Source identifiers: BiGG OA18LL
MetaNetX MNXR159857
